ModelSEED biochemistry: EC 3.1.3 (part 5 of 5)

490 reactions.

H2O + Inositol 1,4-bisphosphate => Phosphate + Inositol 4-phosphate
  D-myo-Inositol-1,4-bisphosphate 1-phosphohydrolase, rxn02434; EC 3.1.3.57; dG'0 -3.7 +/- 0.4 kcal/mol (eQuilibrator); KEGG R03393; MetaCyc 3.1.3.57-RXN; Rhea 15553, 15554, 15555, 15556; also called 1D-myo-inositol-1,4-bisphosphate 1-phosphohydrolase; inositol-1,4-bisphosphate 1-phosphatase; inositol-polyphosphate 1-phosphatase
H2O + Inositol 1,3,4-trisphosphate <=> Phosphate + Inositol 3,4-bisphosphate
  D-myo-Inositol 1,3,4-trisphosphate 1-phosphohydrolase, rxn02455; EC 3.1.3.57; dG'0 -2.1 +/- 0.4 kcal/mol (eQuilibrator); KEGG R03427; MetaCyc RXN-10939; Rhea 70319, 70320, 70321, 70322
H2O + Inositol 1,3,4-trisphosphate <=> Phosphate + Inositol 3,4-bisphosphate
  D-myo-Inositol 1,3,4-trisphosphate 1-phosphohydrolase, rxn32830; EC 3.1.3.57; dG'0 -2.1 +/- 0.4 kcal/mol (eQuilibrator); KEGG R03427; MetaCyc RXN-10939; Rhea 70319, 70320, 70321, 70322; obsolete duplicate of rxn02455
H2O + Inositol 1,4-bisphosphate => Phosphate + Inositol 4-phosphate
  D-myo-Inositol-1,4-bisphosphate 1-phosphohydrolase, rxn33623; EC 3.1.3.57; dG'0 -3.7 +/- 0.4 kcal/mol (eQuilibrator); KEGG R03393; MetaCyc 3.1.3.57-RXN; Rhea 15553, 15554, 15555, 15556; also called 1D-myo-inositol-1,4-bisphosphate 1-phosphohydrolase; inositol-1,4-bisphosphate 1-phosphatase; inositol-polyphosphate 1-phosphatase; obsolete duplicate of rxn02434
H2O + D-glucose-6-phosphate => Phosphate + D-Glucose
  D-Glucose-6-phosphate phosphohydrolase, rxn00220; EC 3.1.3.58, 3.1.3.9; dG'0 -2.7 +/- 0.3 kcal/mol (openTECR); KEGG R00303; MetaCyc RXN66-526; BiGG G6PP; Rhea 16689, 16690, 16691, 16692; also called Polyphosphate glucokinase reversible; glucose-6-phosphate phosphatase
H2O + beta-D-Glucose 6-phosphate => Phosphate + beta-D-Glucose
  D-Glucose-6-phosphate phosphohydrolase, rxn15029; EC 3.1.3.58, 3.1.3.9; dG'0 -2.7 +/- 0.3 kcal/mol (openTECR); KEGG R00303; MetaCyc GLUCOSE-6-PHOSPHATASE-RXN, SUGAR-TERMINAL-PHOSPHATASE-RXN; also called glucose 6-phosphate phosphatase; glucose-6-phosphatase; sugar-omega-phosphate phosphohydrolase; sugar-terminal-phosphatase
H2O + beta-D-Glucose 6-phosphate => Phosphate + beta-D-Glucose
  D-glucose-6-phosphate phosphohydrolase, rxn19814; EC 3.1.3.58, 3.1.3.9; dG'0 -2.7 +/- 0.3 kcal/mol (openTECR); KEGG R00303; MetaCyc GLUCOSE-6-PHOSPHATASE-RXN, SUGAR-TERMINAL-PHOSPHATASE-RXN; also called glucose 6-phosphate phosphatase; glucose-6-phosphatase; sugar-omega-phosphate phosphohydrolase; sugar-terminal-phosphatase; obsolete duplicate of rxn15029
H2O + 2-Acetyl-1-alkyl-sn-glycero-3-phosphate <=> Phosphate + 1-Alkyl-2-acetyl-sn-glycerol
  1-Alkyl-2-acetyl-sn-glycero-3-phosphate phosphohydrolase, rxn06385; EC 3.1.3.59; KEGG R03454
H2O + 1-Alkyl-2-acetyl-sn-glycero-3-phosphates <=> Phosphate + 1-Alkyl-2-acetyl-sn-glycerol
  alkylacetylglycerophosphate phosphatase, rxn19136; EC 3.1.3.59; MetaCyc ALKYLACETYLGLYCEROPHOSPHATASE-RXN; also called 1-alkyl-2-acetyl-sn-glycero-3-phosphate phosphohydrolase; 1-alkyl-2-lyso-sn-glycero-3-P:acetyl-CoA acetyltransferase; alkylacetylglycerophosphatase; not balanced as written (MI:C:-1/H:-2)
H2O + Phosphoenolpyruvate => Phosphate + Pyruvate
  Phosphoenolpyruvate phosphohydrolase, rxn00153; EC 3.1.3.60; dG'0 -12.8 +/- 0.1 kcal/mol (eQuilibrator); KEGG R00208; MetaCyc PHOSPHOENOLPYRUVATE-PHOSPHATASE-RXN; Rhea 19997, 19998, 19999, 20000; also called PEP phosphatase; phosphoenolpyruvate phosphatase
H2O + Phytate <=> Phosphate + Inositol 1,2,4,5,6-pentakisphosphate
  myo-Inositol-hexakisphosphate 3-phosphohydrolase, rxn02417; EC 3.1.3.62, 3.1.3.8; dG'0 2.5 +/- 0.4 kcal/mol (eQuilibrator); KEGG R03371; MetaCyc RXN-10943, RXN-7920, RXN0-1001; Rhea 16989, 16990, 16991, 16992; also called 1-phytase; 3-phytase; Myo-inositol-hexaphosphate 3-phosphohydrolase; Phytase
H2O + Inositol 1,3,4,5-tetrakisphosphate <=> Phosphate + Ins(1,4,5)P3
  D-myo-Inositol 1,3,4,5-tetrakisphosphate 3-phosphohydrolase, rxn02461; EC 3.1.3.62; dG'0 -0.6 +/- 0.4 kcal/mol (eQuilibrator); KEGG R03434; MetaCyc 3.1.3.62-RXN; also called Inositol-1,3,4,5-tetrakisphosphate 3-phosphatase; multiple inositol-polyphosphate phosphatase
H2O + Phytate <=> Phosphate + myo-Inositol 1,2,3,4,6-pentakisphosphate
  myo-inositol-hexakisphosphate 5-phosphohydrolase, rxn07414; EC 3.1.3.62, 3.1.3.72; dG'0 2.5 +/- 0.4 kcal/mol (eQuilibrator); KEGG R07583; MetaCyc 3.1.3.72-RXN, RXN-10941, RXN-7920; Rhea 13001, 13002, 13003, 13004; also called 5-phytase
H2O + Phytate <=> Phosphate + myo-Inositol pentakisphosphate
  myo-inositol-hexakisphosphate 5-phosphohydrolase, rxn07415; EC 3.1.3.62; dG'0 2.5 +/- 0.4 kcal/mol (eQuilibrator); KEGG R07584
H2O + Phytate <=> Phosphate + Inositol 1,3,4,5,6-pentakisphosphate
  3-phytase, extracellular, rxn09991; EC 3.1.3.62, 3.1.3.8; dG'0 2.5 +/- 0.4 kcal/mol (eQuilibrator); KEGG R07584; MetaCyc RXN-10944, RXN-7920; BiGG PHYT3, PHYT3e; also called 3-phytase; myo-inositol-hexakisphosphate 5-phosphohydrolase
H2O + Phytate <=> Phosphate + Inositol 1,3,4,5,6-pentakisphosphate
  myo-inositol-hexakisphosphate 5-phosphohydrolase, rxn15693; EC 3.1.3.62, 3.1.3.8; dG'0 2.5 +/- 0.4 kcal/mol (eQuilibrator); KEGG R07584; MetaCyc RXN-10944, RXN-7920; BiGG PHYT3, PHYT3e; also called 3-phytase; obsolete duplicate of rxn09991, rxn21245
H2O + Inositol 1,3,4,5-tetrakisphosphate <=> Phosphate + Ins(1,4,5)P3
  Inositol-1,3,4,5-tetrakisphosphate 3-phosphatase, rxn17854; EC 3.1.3.62; dG'0 -0.6 +/- 0.4 kcal/mol (eQuilibrator); KEGG R03434; MetaCyc 3.1.3.62-RXN; also called D-myo-Inositol 1,3,4,5-tetrakisphosphate 3-phosphohydrolase; multiple inositol-polyphosphate phosphatase; obsolete duplicate of rxn02461
H2O + Phytate <=> Phosphate + myo-Inositol 1,2,3,4,6-pentakisphosphate
  RXN-10941.r, rxn21241; EC 3.1.3.62, 3.1.3.72; dG'0 2.5 +/- 0.4 kcal/mol (eQuilibrator); KEGG R07583; MetaCyc 3.1.3.72-RXN, RXN-10941, RXN-7920; Rhea 13001, 13002, 13003, 13004; also called 5-phytase; myo-inositol-hexakisphosphate 5-phosphohydrolase; obsolete duplicate of rxn07414
H2O + Phytate <=> Phosphate + Inositol 1,2,4,5,6-pentakisphosphate
  RXN-10943.r, rxn21244; EC 3.1.3.62, 3.1.3.8; dG'0 2.5 +/- 0.4 kcal/mol (eQuilibrator); KEGG R03371; MetaCyc RXN-10943, RXN-7920, RXN0-1001; Rhea 16989, 16990, 16991, 16992; also called 1-phytase; 3-phytase; Myo-inositol-hexaphosphate 3-phosphohydrolase; Phytase; obsolete duplicate of rxn02417, rxn25975, rxn28543, rxn30974
H2O + Phytate <=> Phosphate + Inositol 1,3,4,5,6-pentakisphosphate
  RXN-10944.r, rxn21245; EC 3.1.3.62, 3.1.3.8; dG'0 2.5 +/- 0.4 kcal/mol (eQuilibrator); KEGG R07584; MetaCyc RXN-10944, RXN-7920; BiGG PHYT3, PHYT3e; also called 3-phytase; myo-inositol-hexakisphosphate 5-phosphohydrolase; obsolete duplicate of rxn09991, rxn15693
H2O + Phytate <=> Phosphate + D-myo-inositol-pentakisphosphates
  MIPP, rxn24520; EC 3.1.3.62; dG'0 2.5 +/- 0.4 kcal/mol (eQuilibrator); MetaCyc RXN-7920; also called 1D-myo-inositol-hexakisphosphate 5-phosphohydrolase; inositol (1,3,4,5)-tetrakisphosphate 3-phosphatase; inositol 1,3,4,5-tetrakisphosphate 3-phosphomonoesterase; inositol 1,3,4,5-tetrakisphosphate-5-phosphomonoesterase
H2O + Phytate <=> Phosphate + D-myo-inositol-pentakisphosphates
  MIPP, rxn24521; EC 3.1.3.62; dG'0 2.5 +/- 0.4 kcal/mol (eQuilibrator); MetaCyc RXN-7920; also called 1D-myo-inositol-hexakisphosphate 5-phosphohydrolase; inositol (1,3,4,5)-tetrakisphosphate 3-phosphatase; inositol 1,3,4,5-tetrakisphosphate 3-phosphomonoesterase; inositol 1,3,4,5-tetrakisphosphate-5-phosphomonoesterase; obsolete duplicate of rxn24520
H2O + Phytate <=> Phosphate + Inositol 1,2,4,5,6-pentakisphosphate
  phytase, rxn25975; EC 3.1.3.62, 3.1.3.8; dG'0 2.5 +/- 0.4 kcal/mol (eQuilibrator); KEGG R03371; MetaCyc RXN-10943, RXN-7920, RXN0-1001; Rhea 16989, 16990, 16991, 16992; also called 1-phytase; 3-phytase; Myo-inositol-hexaphosphate 3-phosphohydrolase; Phytate 3-phosphatase; obsolete duplicate of rxn02417, rxn21244, rxn28543, rxn30974
H2O + Phytate <=> Phosphate + Inositol 1,2,4,5,6-pentakisphosphate
  Myo-inositol-hexaphosphate 3-phosphohydrolase, rxn28543; EC 3.1.3.62, 3.1.3.8; dG'0 2.5 +/- 0.4 kcal/mol (eQuilibrator); KEGG R03371; MetaCyc RXN-10943, RXN-7920, RXN0-1001; Rhea 16989, 16990, 16991, 16992; also called 1-phytase; 3-phytase; Phytase; Phytate 3-phosphatase; obsolete duplicate of rxn02417, rxn21244, rxn25975, rxn30974
H2O + Phytate <=> Phosphate + Inositol 1,2,4,5,6-pentakisphosphate
  RXN0-1001, rxn30974; EC 3.1.3.62, 3.1.3.8; dG'0 2.5 +/- 0.4 kcal/mol (eQuilibrator); KEGG R03371; MetaCyc RXN-10943, RXN-7920, RXN0-1001; Rhea 16989, 16990, 16991, 16992; also called 1-phytase; 3-phytase; Myo-inositol-hexaphosphate 3-phosphohydrolase; Phytase; obsolete duplicate of rxn02417, rxn21244, rxn25975, rxn28543
H2O + 2-Carboxy-D-arabinitol 1-phosphate => Phosphate + 2-Carboxy-D-arabinitol
  2-Carboxy-D-arabinitol-1-phosphate 1-phosphohydrolase, rxn02909; EC 3.1.3.63; dG'0 -2.9 +/- 0.3 kcal/mol (eQuilibrator); KEGG R04167; MetaCyc 2-CARBOXY-D-ARABINITOL-1-PHOSPHATASE-RXN; Rhea 17837, 17838, 17839, 17840; also called 2-carboxy-D-arabinitol 1-phosphate phosphohydrolase; 2-carboxy-D-arabinitol-1-phosphatase; 2-carboxyarabinitol 1-phosphatase
H2O + Inositol 1,3-bisphosphate => Phosphate + Inositol 1-phosphate
  D-myo-Inositol-1,3-bisphosphate 3-phosphohydrolase, rxn02388; EC 3.1.3.64; dG'0 -3.7 +/- 0.4 kcal/mol (eQuilibrator); KEGG R03330; Rhea 57840, 57841, 57842, 57843
H2O + 1-Phosphatidyl-1D-myo-inositol 3-phosphate <=> Phosphate + 1-Phosphatidyl-myo-inositol
  1-Phosphatidyl-1D-myo-inositol 3-phosphate 3-phosphohydrolase, rxn06367; EC 3.1.3.64; KEGG R03363; BiGG INP52_1, INP53_1, SAC1_1, YMR1; also called Inositol-1,4,5-trisphosphate 5-phosphatase
H2O + 1-Phosphatidyl-1D-myo-inositol 3,4-bisphosphate <=> Phosphate + Phosphatidylinositol 4-phosphate
  1-Phosphatidyl-1D-myo-inositol 3,4-bisphosphate 3-phosphohydrolase, rxn07174; EC 3.1.3.64; KEGG R06875
H2O + 1-Phosphatidyl-1D-myo-inositol 3-phosphate <=> Phosphate + 1-Phosphatidyl-myo-inositol
  Inositol-1,4,5-trisphosphate 5-phosphatase, rxn13010; EC 3.1.3.64; KEGG R03363; BiGG INP52_1, INP53_1, SAC1_1, YMR1; also called 1-Phosphatidyl-1D-myo-inositol 3-phosphate 3-phosphohydrolase; obsolete duplicate of rxn06367
H2O + CPD-177 <=> Phosphate + L-1-phosphatidyl-inositols
  inositol-polyphosphate 3-phosphatase, rxn20577; EC 3.1.3.64; MetaCyc PHOSPHATIDYLINOSITOL-3-PHOSPHATASE-RXN; also called 1-phosphatidyl-1D-myo-inositol-3-phosphate 3-phosphohydrolase; D-myo-inositol-1,3-bisphosphate 3-phosphohydrolase; inositol 1,3-bisphosphate phosphatase; inositol-1,3-bisphosphate 3-phosphatase
H2O + CPD-177 <=> Phosphate + L-1-phosphatidyl-inositols
  inositol-polyphosphate 3-phosphatase, rxn20578; EC 3.1.3.64; MetaCyc PHOSPHATIDYLINOSITOL-3-PHOSPHATASE-RXN; also called 1-phosphatidyl-1D-myo-inositol-3-phosphate 3-phosphohydrolase; D-myo-inositol-1,3-bisphosphate 3-phosphohydrolase; inositol 1,3-bisphosphate phosphatase; inositol-1,3-bisphosphate 3-phosphatase; obsolete duplicate of rxn20577, rxn20579
H2O + CPD-177 <=> Phosphate + L-1-phosphatidyl-inositols
  inositol-polyphosphate 3-phosphatase, rxn20579; EC 3.1.3.64; MetaCyc PHOSPHATIDYLINOSITOL-3-PHOSPHATASE-RXN; also called 1-phosphatidyl-1D-myo-inositol-3-phosphate 3-phosphohydrolase; D-myo-inositol-1,3-bisphosphate 3-phosphohydrolase; inositol 1,3-bisphosphate phosphatase; inositol-1,3-bisphosphate 3-phosphatase; obsolete duplicate of rxn20577, rxn20578
H2O + Inositol 3,4-bisphosphate => Phosphate + Inositol 3-phosphate
  D-myo-Inositol-3,4-bisphosphate 4-phosphohydrolase, rxn03035; EC 3.1.3.66; dG'0 -3.7 +/- 0.4 kcal/mol (eQuilibrator); KEGG R04372; MetaCyc RXN-10960; Rhea 43388, 43389, 43390, 43391
H2O + 1-Phosphatidyl-1D-myo-inositol 3,4-bisphosphate <=> Phosphate + 1-Phosphatidyl-1D-myo-inositol 3-phosphate
  1-phosphatidyl-1D-myo-inositol-3,4-bisphosphate 4-phosphohydrolase, rxn07230; EC 3.1.3.66; KEGG R07299; Rhea 17193, 17194, 17195, 17196
H2O + 1-PHOSPHATIDYL-1D-MYO-INOSITOL-34-BISPH <=> Phosphate + CPD-177
  inositol-3,4-bisphosphate 4-phosphatase, rxn17855; EC 3.1.3.66; MetaCyc 3.1.3.66-RXN; also called 1-phosphatidyl-1D-myo-inositol-3,4-bisphosphate 4-phosphohydrolase; D-myo-inositol-3,4-bisphosphate 4-phosphohydrolase; inositol polyphosphate 4-phosphatase; inositol polyphosphate 4-phosphatase type II
H2O + Inositol 1,3,4-trisphosphate <=> Phosphate + Inositol 1,3-bisphosphate
  inositol-1,3,4-trisphosphate 4-phosphatase, rxn21261; EC 3.1.3.66; dG'0 -2.1 +/- 0.4 kcal/mol (eQuilibrator); MetaCyc RXN-10959; Rhea 43392, 43393, 43394, 43395
H2O + Inositol 3,4-bisphosphate => Phosphate + Inositol 3-phosphate
  D-myo-Inositol-3,4-bisphosphate 4-phosphohydrolase, nucleus, rxn35254; EC 3.1.3.66; dG'0 -3.7 +/- 0.4 kcal/mol (eQuilibrator); KEGG R04372; MetaCyc RXN-10960; Rhea 43388, 43389, 43390, 43391; also called D-myo-Inositol-3,4-bisphosphate 4-phosphohydrolase; obsolete duplicate of rxn03035
H2O + Phosphatidylinositol-3,4,5-trisphosphate <=> Phosphate + Phosphatidylinositol-4,5-bisphosphate
  Phosphatidylinositol-3,4,5-trisphosphate 3-phosphohydrolase, rxn06716; EC 3.1.3.67; KEGG R04513; Rhea 25017, 25018, 25019, 25020
H2O + PHOSPHATIDYLINOSITOL-345-TRIPHOSPHATE <=> Phosphate + PHOSPHATIDYL-MYO-INOSITOL-45-BISPHOSPHA
  phosphatidylinositol-3,4,5-trisphosphate 3-phosphohydrolase, rxn17856; EC 3.1.3.67; MetaCyc 3.1.3.67-RXN; also called 1-phosphatidyl-1D-myo-inositol-3,4,5-trisphosphate 3-phosphohydrolase; PTEN, MMAC1; phosphatidylinositol-3,4,5-trisphosphate 3-phosphatase
H2O + 1-PHOSPHATIDYL-1D-MYO-INOSITOL-34-BISPH <=> Phosphate + CPD-1108
  RXN-10947.c, rxn21250; EC 3.1.3.67; MetaCyc RXN-10947
H2O + D-fructose-1,6-bisphosphate => Phosphate + D-fructose-1-phosphate
  D-Fructose 1,6-bisphosphate phosphohydrolase, rxn01491; EC 3.1.3.68; dG'0 -1.5 +/- 0.2 kcal/mol (openTECR)
H2O + 2-Deoxy-D-glucose 6-phosphate => Phosphate + 2-Deoxy-D-glucose
  2-Deoxy-D-glucose 6-phosphate phosphohydrolase, rxn01883; EC 3.1.3.68; dG'0 -3.3 +/- 1.5 kcal/mol (dGPredictor); KEGG R02587; MetaCyc 3.1.3.68-RXN; BiGG 2DOXG6PP; Rhea 22236, 22237, 22238, 22239; also called 2-deoxy-D-glucose-6-phosphate phosphohydrolase; 2-deoxyglucose-6-phosphatase; 2-deoxyglucose-6-phosphate phosphatase
H2O + 2-(beta-D-Glucosyl)-sn-glycerol 3-phosphate => Phosphate + 2-(beta-D-Glucosyl)-sn-glycerol
  2-(beta-D-glucosyl)-sn-glycerol-3-phosphate phosphohydrolase, rxn04038; EC 3.1.3.69; dG'0 -3.7 +/- 0.3 kcal/mol (eQuilibrator); KEGG R05791; MetaCyc 3.1.3.69-RXN; also called glucosylglycerol 3-phosphatase; salt tolerance protein A, StpA
H2O + 2-O-(alpha-D-glucopyranosyl)-sn-glycerol 3-phosphate => Phosphate + 2-(alpha-D-glucopyranosyl)glycerol
  unnamed reaction, rxn46020; EC 3.1.3.69; dG'0 -3.7 +/- 0.3 kcal/mol (eQuilibrator); MetaCyc 3.1.3.69-RXN; Rhea 22652, 22653, 22654, 22655
H2O + 2-(alpha-D-Mannosyl)-3-phosphoglycerate => Phosphate + alpha-Mannosylglycerate
  alpha-D-mannosyl-3-phosphoglycerate phosphohydrolase, rxn04037; EC 3.1.3.70; dG'0 -2.9 +/- 0.3 kcal/mol (eQuilibrator); KEGG R05790; MetaCyc 3.1.3.70-RXN; Rhea 19309, 19310, 19311, 19312; also called mannosyl-3-phosphoglycerate phosphatase
H2O + (2R)-Phosphosulfolactate => Phosphate + (2R)-3-Sulfolactate
  (R)-2-phospho-3-sulfolactate phosphohydrolase, rxn04036; EC 3.1.3.71; dG'0 -3.1 +/- 0.4 kcal/mol (eQuilibrator); KEGG R05789; MetaCyc R229-RXN; Rhea 23416, 23417, 23418, 23419; also called (2R)-phosphosulfolactate phosphohydrolase; 2-phosphosulfolactate phosphatase; ComB phosphatase
H2O + alpha-Ribazole 5'-phosphate => Phosphate + alpha-Ribazole
  R04594, rxn03150; EC 3.1.3.73; dG'0 -3.3 +/- 1.5 kcal/mol (dGPredictor); KEGG R04594; MetaCyc RIBAZOLEPHOSPHAT-RXN, RXN-16788; BiGG RBZP, RZ5PP; Rhea 24456, 24457, 24458, 24459; also called CobC; adenosylcobalamin phosphatase; adenosylcobalamin/alpha-ribazole phosphatase; adenosylcobalamin/alpha-ribazole-5'-phosphate phosphohydrolase
H2O + adenosylcobalamin 5'-phosphate <=> Phosphate + Calomide
  adenosylcobalamin/alpha-ribazole phosphatase, rxn25133; EC 3.1.3.73; MetaCyc RXN-8770; also called CobC; adenosylcobalamin phosphatase; adenosylcobalamin/alpha-ribazole-5'-phosphate phosphohydrolase; alpha-ribazole phosphatase; not balanced as written (MI:-:-2)
H2O + Coalpha-[alpha-(adenin-9-yl)]-Cobeta-adenosylcobamide 5'-phosphate <=> Phosphate + Coalpha-[alpha-(adenin-7-yl)]-Cobeta-adenosylcobamide
  unnamed reaction, rxn41787; EC 3.1.3.73; MetaCyc RXN-19310; not balanced as written (MI:-:1|CI:-1)
H2O + Pyridoxal phosphate => Phosphate + Pyridoxal
  pyridoxal-5'-phosphate phosphohydrolase, rxn00123; EC 3.1.3.74; dG'0 -2.9 +/- 0.5 kcal/mol (eQuilibrator); KEGG R00173; MetaCyc 3.1.3.74-RXN; BiGG PYDXPP; Rhea 20533, 20534, 20535, 20536; also called PLP phosphatase; PNP phosphatase; Pyridoxal 5-phosphate phosphatase; pyridoxal phosphatase
H2O + Pyridoxine phosphate => Phosphate + Pyridoxol
  pyridoxine-5'-phosphate phosphohydrolase, rxn01398; EC 3.1.3.74; dG'0 -4.1 +/- 0.6 kcal/mol (eQuilibrator); KEGG R01911; MetaCyc RXN-14181; BiGG PDXPP; Rhea 25112, 25113, 25114, 25115; also called Pyridoxine 5-phosphate phosphatase
H2O + Pyridoxamine phosphate => Phosphate + PM
  pyridoxamine-5'-phosphate phosphohydrolase, rxn01808; EC 3.1.3.74; dG'0 -3.7 +/- 0.7 kcal/mol (eQuilibrator); KEGG R02494; MetaCyc RXN-14046; BiGG HYPOE, PYDAMP, U84; Rhea 25135, 25136, 25137, 25138; also called hypothetical enyme
H2O + Pyridoxine phosphate => Phosphate + Pyridoxol
  pyridoxine-5'-phosphate phosphohydrolase, rxn33691; EC 3.1.3.74; dG'0 -4.1 +/- 0.6 kcal/mol (eQuilibrator); KEGG R01911; MetaCyc RXN-14181; BiGG PDXPP; Rhea 25112, 25113, 25114, 25115; also called Pyridoxine 5-phosphate phosphatase; obsolete duplicate of rxn01398
H2O + Phosphoethanolamine <=> Phosphate + Aminoethanol
  Phosphoethanolamine phosphohydrolase, rxn04683; EC 3.1.3.75; dG'0 7.2 +/- 1.3 kcal/mol (Group contribution); KEGG R06870; MetaCyc RXN-7948; Rhea 16089, 16090, 16091, 16092; also called 3X11A; PHOSPHO1; phosphoethanolamine/phosphocholine phosphatase
H2O + Phosphocholine <=> Phosphate + Choline
  Phosphocholine phosphohydrolase, rxn04684; EC 3.1.3.75; dG'0 -2.2 +/- 0.1 kcal/mol (openTECR); KEGG R06871; MetaCyc RXN-5647; Rhea 10492, 10493, 10494, 10495; also called 3X11A; PHOSPHO1; phosphoethanolamine phosphohydrolase; phosphoethanolamine/phosphocholine phosphatase
H2O + Phosphocholine <=> Phosphate + Choline
  RXN-5647, rxn30859; EC 3.1.3.75; dG'0 -2.2 +/- 0.1 kcal/mol (openTECR); KEGG R06871; MetaCyc RXN-5647; Rhea 10492, 10493, 10494, 10495; also called 3X11A; PHOSPHO1; Phosphocholine phosphohydrolase; phosphoethanolamine phosphohydrolase; obsolete duplicate of rxn04684
H2O + (9S,10S)-10-Hydroxy-9-(phosphonooxy)octadecanoate => Phosphate + (9S,10S)-9,10-Dihydroxyoctadecanoate
  (9S,10S)-10-hydroxy-9-(phosphonooxy)octadecanoate phosphohydrolase, rxn07413; EC 3.1.3.76; dG'0 -3.9 +/- 0.4 kcal/mol (eQuilibrator); KEGG R07582; MetaCyc 3.1.3.76-RXN; Rhea 16537, 16538, 16539, 16540; also called dihydroxy fatty acid phosphatase; hydroxy fatty acid phosphatase; hydroxy lipid phosphatase; lipid-phosphate phosphatase
2,3-diketo5-methylthio-1-phosphopentane <=> 2-Hydroxy-3-keto-5-methylthiopentenyl-1-phosphate
  2,3-diketo-5-methylthiopentyl-1-phosphate keto---enol-isomerase, rxn05105; EC 3.1.3.77, 5.3.2.5; dG'0 3.6 +/- 0.2 kcal/mol (eQuilibrator); KEGG R07393; MetaCyc R82-RXN; BiGG DM1PE; also called 2,3-diketo-5-methylthiopentyl-1-phosphate enolase
H2O + 2-Hydroxy-3-keto-5-methylthiopentenyl-1-phosphate => Phosphate + 1,2-dihydroxy-3-keto-5-methylthiopentene
  2-hydroxy-5-(methylthio)-3-oxopent-1-enyl phosphate phosphohydrolase, rxn05106; EC 3.1.3.77, 3.1.3.87; dG'0 -8.0 +/- 0.5 kcal/mol (eQuilibrator); KEGG R07394; MetaCyc R83-RXN; BiGG HKM1PP; also called 2-hydroxy-3-keto-5-methylthiopentenyl-1-phosphate phophatase; 2-hydroxy-3-keto-5-methylthiopentenyl-1-phosphate phosphatase
H2O + 2,3-diketo5-methylthio-1-phosphopentane => Phosphate + 1,2-dihydroxy-3-keto-5-methylthiopentene
  5-(methylthio)-2,3-dioxopentyl-phosphate phosphohydrolase (isomerizing), rxn05107; EC 3.1.3.77; dG'0 -4.4 +/- 0.6 kcal/mol (eQuilibrator); KEGG R07395; MetaCyc 3.1.3.77-RXN; BiGG ENPHE1; Rhea 14481, 14482, 14483, 14484, 21700, 21701; also called (isomerizing); 5-(Methylthio)-2,3-dioxopentyl-phosphate phosphohydrolase; E-1 enolase-phosphatase; E1
H2O + 2-Hydroxy-3-keto-5-methylthiopentenyl-1-phosphate => Phosphate + 1,2-dihydroxy-3-keto-5-methylthiopentene
  R83-RXN, rxn11033; EC 3.1.3.77, 3.1.3.87; dG'0 -8.0 +/- 0.5 kcal/mol (eQuilibrator); KEGG R07394; MetaCyc R83-RXN; BiGG HKM1PP; also called 2-hydroxy-3-keto-5-methylthiopentenyl-1-phosphate phophatase; 2-hydroxy-3-keto-5-methylthiopentenyl-1-phosphate phosphatase; 2-hydroxy-5-(methylthio)-3-oxopent-1-enyl phosphate phosphohydrolase; obsolete duplicate of rxn05106, rxn32987
H2O + 2-Hydroxy-3-keto-5-methylthiopentenyl-1-phosphate => Phosphate + 1,2-dihydroxy-3-keto-5-methylthiopentene
  R83-RXN, rxn32987; EC 3.1.3.77, 3.1.3.87; dG'0 -8.0 +/- 0.5 kcal/mol (eQuilibrator); KEGG R07394; MetaCyc R83-RXN; BiGG HKM1PP; also called 2-hydroxy-3-keto-5-methylthiopentenyl-1-phosphate phophatase; 2-hydroxy-3-keto-5-methylthiopentenyl-1-phosphate phosphatase; 2-hydroxy-5-(methylthio)-3-oxopent-1-enyl phosphate phosphohydrolase; obsolete duplicate of rxn05106, rxn11033
H2O + Phosphatidylinositol-4,5-bisphosphate <=> Phosphate + 1-Phosphatidyl-1D-myo-inositol 5-phosphate
  1-phosphatidyl-1D-myo-inositol-4,5-bisphosphate 4-phosphohydrolase, rxn14353; EC 3.1.3.78; KEGG R08981; Rhea 25674, 25675, 25676, 25677
H2O + PHOSPHATIDYL-MYO-INOSITOL-45-BISPHOSPHA <=> Phosphate + 1-PHOSPHATIDYL-1D-MYO-INOSITOL-5-PHOSPHA
  type I PtdIns-4,5-P2 4-Ptase, rxn25833; EC 3.1.3.78; MetaCyc RXN-9779; also called 1-phosphatidyl-1D-myo-inositol-4,5-bisphosphate 4-phosphohydrolase; IpgD; PtdIns-4,5-P2 4-phosphatase type I; PtdIns-4,5-P2 4-phosphatase type II
H2O + PHOSPHATIDYL-MYO-INOSITOL-45-BISPHOSPHA <=> Phosphate + 1-PHOSPHATIDYL-1D-MYO-INOSITOL-5-PHOSPHA
  type I PtdIns-4,5-P2 4-Ptase, rxn25834; EC 3.1.3.78; MetaCyc RXN-9779; also called 1-phosphatidyl-1D-myo-inositol-4,5-bisphosphate 4-phosphohydrolase; IpgD; PtdIns-4,5-P2 4-phosphatase type I; PtdIns-4,5-P2 4-phosphatase type II; obsolete duplicate of rxn25833, rxn25835
H2O + PHOSPHATIDYL-MYO-INOSITOL-45-BISPHOSPHA <=> Phosphate + 1-PHOSPHATIDYL-1D-MYO-INOSITOL-5-PHOSPHA
  type I PtdIns-4,5-P2 4-Ptase, rxn25835; EC 3.1.3.78; MetaCyc RXN-9779; also called 1-phosphatidyl-1D-myo-inositol-4,5-bisphosphate 4-phosphohydrolase; IpgD; PtdIns-4,5-P2 4-phosphatase type I; PtdIns-4,5-P2 4-phosphatase type II; obsolete duplicate of rxn25833, rxn25834
H2O + Mannosylfructose 6-phosphate => Phosphate + Mannosylfructose
  beta-D-fructofuranosyl-alpha-D-mannopyranoside-6F-phosphate phosphohydrolase, rxn13949; EC 3.1.3.79; dG'0 -3.3 +/- 1.5 kcal/mol (dGPredictor); KEGG R08982; MetaCyc RXN-9936; Rhea 26019, 26020, 26021, 26022; also called MFPP; beta-D-fructofuranosyl-alpha-D-mannopyranoside-6F-phosphatephosphohydrolase; mannosylfructose-6-phosphate phosphatase; mannosylfructose-phosphate phosphatase
H2O + DPG <=> Phosphate + 2-Phospho-D-glycerate
  2,3-bisphospho-D-glycerate 3-phosphohydrolase, rxn16373; EC 3.1.3.80; dG'0 -3.5 +/- 1.5 kcal/mol (dGPredictor); KEGG R09532; MetaCyc RXN-11102; Rhea 27381, 27382, 27383, 27384; also called 2,3-BPG 3-phosphatase; 2,3-bisphosphoglycerate 3-phosphatase; MIPP1
H2O + DPG <=> Phosphate + 2-Phospho-D-glycerate
  MIPP1, rxn21401; EC 3.1.3.80; dG'0 -3.5 +/- 1.5 kcal/mol (dGPredictor); KEGG R09532; MetaCyc RXN-11102; Rhea 27381, 27382, 27383, 27384; also called 2,3-BPG 3-phosphatase; 2,3-bisphospho-D-glycerate 3-phosphohydrolase; 2,3-bisphosphoglycerate 3-phosphatase; obsolete duplicate of rxn16373
H2O + 1,2-Diacyl-sn-glycerol 3-diphosphate <=> Phosphate + 2 H+ + 1,2-diacyl-sn-glycerol 3-phosphate
  1,2-diacyl-sn-glycerol-3-diphosphate phosphohydrolase, rxn16488; EC 3.1.3.81; KEGG R09644
H2O + DIACYLGLYCEROL-PYROPHOSPHATE <=> Phosphate + 2 H+ + L-PHOSPHATIDATE
  RXN0-4461.c, rxn21600; EC 3.1.3.81; MetaCyc RXN-11277, RXN0-4461; also called 1,2-diacyl-sn-glycerol 3-phosphate phosphohydrolase; DGPP phosphatase; DGPP phosphohydrolase; DPP1
H2O + DIACYLGLYCEROL-PYROPHOSPHATE <=> Phosphate + 2 H+ + L-PHOSPHATIDATE
  DPPL2, rxn21601; EC 3.1.3.81; MetaCyc RXN-11277, RXN0-4461; also called 1,2-diacyl-sn-glycerol 3-phosphate phosphohydrolase; DGPP phosphatase; DGPP phosphohydrolase; DPP1; obsolete duplicate of rxn21600, rxn21602, rxn26082, rxn26083
H2O + DIACYLGLYCEROL-PYROPHOSPHATE <=> Phosphate + 2 H+ + L-PHOSPHATIDATE
  DPPL2, rxn21602; EC 3.1.3.81; MetaCyc RXN-11277, RXN0-4461; also called 1,2-diacyl-sn-glycerol 3-phosphate phosphohydrolase; DGPP phosphatase; DGPP phosphohydrolase; DPP1; obsolete duplicate of rxn21600, rxn21601, rxn26082, rxn26083
H2O + DIACYLGLYCEROL-PYROPHOSPHATE <=> Phosphate + 2 H+ + L-PHOSPHATIDATE
  RXN0-4461.e, rxn26082; EC 3.1.3.81; MetaCyc RXN-11277, RXN0-4461; also called 1,2-diacyl-sn-glycerol 3-phosphate phosphohydrolase; DGPP phosphatase; DGPP phosphohydrolase; DPP1; obsolete duplicate of rxn21600, rxn21601, rxn21602, rxn26083
H2O + DIACYLGLYCEROL-PYROPHOSPHATE <=> Phosphate + 2 H+ + L-PHOSPHATIDATE
  RXN0-4461.p, rxn26083; EC 3.1.3.81; MetaCyc RXN-11277, RXN0-4461; also called 1,2-diacyl-sn-glycerol 3-phosphate phosphohydrolase; DGPP phosphatase; DGPP phosphohydrolase; DPP1; obsolete duplicate of rxn21600, rxn21601, rxn21602, rxn26082
H2O + D-Glycero-D-manno-heptose1-7-bisphosphate <=> Phosphate + D-Glycero-D-manno-heptose1-phosphate
  D-glycero-beta-D-manno-heptose 1,7-bisphosphate 7-phosphohydrolase, rxn03919; EC 3.1.3.82; dG'0 -3.5 +/- 1.5 kcal/mol (dGPredictor); KEGG R05647; MetaCyc RXN0-4361; Rhea 28518, 28519, 28520, 28521; also called D-glycero-D-manno-heptose1-7-bisphosphatephosphatase; D-glycero-beta-D-manno-heptose 1,7-bisphosphate 7-phosphatase; GMHEPPA; gmhB (gene name)
H2O + D-glycero-alpha-D-manno-Heptose 1,7-bisphosphate <=> Phosphate + D-glycero-alpha-D-manno-Heptose 1-phosphate
  D-glycero-alpha-D-manno-heptose 1,7-bisphosphate 7-phosphohydrolase, rxn16613; EC 3.1.3.83; dG'0 -3.5 +/- 1.5 kcal/mol (dGPredictor); KEGG R09771; MetaCyc RXN-11365; Rhea 28522, 28523, 28524, 28525; also called D-glycero-alpha-D-manno-heptose 1,7-bisphosphate 7-phosphatase; gmhB (gene name)
H2O + ADP ribose 1''-phosphate <=> Phosphate + ADPribose
  ADP-ribose 1''-phosphate phosphohydrolase, rxn20820; EC 3.1.3.84; dG'0 -3.7 +/- 0.4 kcal/mol (eQuilibrator); MetaCyc RXN-10034; also called ADP-ribose 1''-phosphate phosphatase; Appr1p phosphatase; POA1; Poa1p
H2O + 2-O-(alpha-D-Glucopyranosyl)-3-phospho-D-glycerate => Phosphate + 2-O-(alpha-D-Glucopyranosyl)-D-glycerate
  alpha-D-glucosyl-3-phospho-D-glycerate phosphohydrolase, rxn16507; EC 3.1.3.85; dG'0 -3.5 +/- 1.5 kcal/mol (dGPredictor); KEGG R09664; MetaCyc RXN-8852; Rhea 31343, 31344, 31345, 31346; also called GpgP protein; glucosyl-3-phosphoglycerate phosphatase
H2O + Phosphatidylinositol-3,4,5-trisphosphate <=> Phosphate + 1-Phosphatidyl-1D-myo-inositol 3,4-bisphosphate
  1-phosphatidyl-1D-myo-inositol-3,4,5-trisphosphate 5-phosphohydrolase, rxn16668; EC 3.1.3.86; KEGG R09827; Rhea 25528, 25529, 25530, 25531
H2O + PHOSPHATIDYLINOSITOL-345-TRIPHOSPHATE <=> Phosphate + 1-PHOSPHATIDYL-1D-MYO-INOSITOL-34-BISPH
  SHIP2, rxn20821; EC 3.1.3.86; MetaCyc RXN-10036; also called 1-phosphatidyl-1D-myo-inositol-3,4,5-trisphosphate 5-phosphohydrolase; SHIP; SHIP1; p150Ship
H2O + PHOSPHATIDYLINOSITOL-345-TRIPHOSPHATE <=> Phosphate + 1-PHOSPHATIDYL-1D-MYO-INOSITOL-34-BISPH
  SHIP2, rxn20822; EC 3.1.3.86; MetaCyc RXN-10036; also called 1-phosphatidyl-1D-myo-inositol-3,4,5-trisphosphate 5-phosphohydrolase; SHIP; SHIP1; p150Ship; obsolete duplicate of rxn20821
H2O + Kanosamine 6-phosphate => Phosphate + Kanosamine
  kanosamine-6-phosphate phosphohydrolase, rxn40318; EC 3.1.3.92; dG'0 -4.4 +/- 0.3 kcal/mol (eQuilibrator); KEGG R10547; MetaCyc RXN8J2-138; Rhea 37555, 37556, 37557, 37558
H2O + alpha-L-galactose-1-phosphate => Phosphate + L-Galactose
  unnamed reaction, rxn46121; EC 3.1.3.93; dG'0 -5.2 +/- 0.4 kcal/mol (eQuilibrator); MetaCyc RXNQT-4142
H2O + Pseudouridine 5'-phosphate => Phosphate + Pseudouridine
  unnamed reaction, rxn41788; EC 3.1.3.96; dG'0 -3.6 +/- 0.3 kcal/mol (eQuilibrator); MetaCyc RXN-15703; Rhea 10944, 10945, 10946, 10947
H2O + Nucleoside-3-5-bisphosphate <=> Phosphate + Nucleoside-Monophosphates
  unnamed reaction, rxn46371; EC 3.1.3.97; MetaCyc RXN-16009
H2O + validoxylamine A 7'-phosphate <=> Phosphate + H+ + validoxylamine A
  unnamed reaction, rxn44350; EC 3.1.3.101; MetaCyc RXN-17380; Rhea 49400, 49401, 49402, 49403
H2O + 2-keto-3-deoxy-D-glycero-D-galacto-nononate-9-phosphate => Phosphate + 2-keto-3-deoxy-D-glycero-D-galacto-nononate
  RXN-9992.c, rxn25967; EC 3.1.3.103; dG'0 -2.9 +/- 0.3 kcal/mol (eQuilibrator); MetaCyc RXN-9992
H2O + N-Acetyl-beta-muramate 6-phosphate => Phosphate + N-Acetylmuramate
  unnamed reaction, rxn43974; EC 3.1.3.105; dG'0 -2.9 +/- 0.3 kcal/mol (eQuilibrator); MetaCyc RXN-18659